# KDM4C (lysine demethylase 4C)

Organism: Homo sapiens
Source: OmniPath curated transcription factor targets

Targets, with the resources that list them (1):
- JAG1 (jagged canonical Notch ligand 1): TRRUST; PMID 23698634
